Candidate Homo sapiens genes, from OCR of the figure and alias matching: NF2, PTPN14, LATS1, LATS2, VGLL4

Caption: The core components of the Hippo pathway encompass MST1/2 and LATS1/2, whereas YAP/TAZ are two major effectors of this pathway. Traditionally, upstream signals turn on the Hippo pathway by phosphorylating and activating MST1/2 as well as the scaffold protein SAV1, followed by phosphorylation and activation of LATS1/2 and the scaffold protein MOB1, thereby preventing YAP/TAZ from translocating to the nucleus and initiating gene expression via binding to TEADs. VGLL4, a transcriptional co-repressor, competes with YAP/TAZ for TEADs binding. Instead, phosphorylated YAP/TAZ are isolated in the cytoplasm through interaction with protein 14-3-3 or experience ubiquitylation and degradation. Expanded Hippo pathway encompasses MAP4Ks as well as NDR1/2. MAP4Ks function similarly as MST1/2, performing activating phosphorylation of LATS1/2 and/or NDR1/2, consequently leading to the inhibition of downstream YAP/TAZ via LATS1/2- or NDR1/2-regulated phosphorylation. The complex of YAP/TAZ and TEADs can both directly enhance the function of LATS2 and indirectly stimulate LATS1/2 expression via NF2, which constitute a feedback loop. Independent of the upstream kinases, YAP/TAZ may be directly sequestered at cell junctions via interacting with PTPN14, AMOTs, and α-catenin. NF2, Kibra, RASSF1A, and TAO-K stimulated by upstream stimuli, may phosphorylate and activate MST1/2 and/or MAP4Ks. GPCRs may inhibit and enhance LATS1/2 depending on the types of receptors. Arrows, blunt ends, and dotted lines indicate activation, inhibition, and possible regulatory effect, respectively. MST1/2, mammalian sterile 20-like 1/2; SAV1, salvador; LATS1/2, large tumour suppressor homologue 1/2; MOB1A/B, MOB kinase activator 1A/B; YAP, yes-associated protein; TAZ, transcriptional co-activator with PDZ-binding motif; NF2, neurofibromin2/Merlin; TAO-K, thousand and one amino acid protein kinase; MAP4Ks, mitogen-activated protein kinase kinase kinase kinase; TEAD, transcriptional enhancer associated domain; VGLL4, vestigial-like family member 4; PTPN14, protein tyrosine phosphatase non-receptor type 14; AMOT, angiomotin.
Paper: The role of the Hippo pathway in the pathogenesis of inflammatory bowel disease. Zhuo Xie, et al. Cell Death Dis. 2021 Jan;12(1):79. PMC7804279, F1
Pathway figure: The Hippo pathway in the pathogenesis of inflammatory bowel disease
